Possible Homo sapiens genes, matched automatically to the figure's text: TFEB, MAPK1, MAPK3, MAPK11, MAPK12, MAPK13, MAPK14, MAPK8, MAPK9, MAPK10, PTPA, ALPP, ATHS, SLPI, CCL27, ATRNL1, PDLIM3, NAT10, ASRGL1, MAPT, APP, SUCLA2

Caption: Schematic diagram indicates the mechanism of F-SLOH via activating TFEB and promoting autophagy lysosomal pathway.Schematic illustration of the mechanism of F-SLOH treatment via activation of TFEB resulting in promotion of autophagy lysosomal pathway in vitro and in vivo. Inhibition of MAPK and activation of PP2A is essential for F-SLOH-induced TFEB dephosphorylation for nuclear translocation to promote autophagy and lysosomal biogenesis in clearance of Aβ.
Paper: Theranostic F-SLOH mitigates Alzheimer's disease pathology involving TFEB and ameliorates cognitive functions in Alzheimer's disease models. Ashok Iyaswamy, et al. Redox Biol. 2022 May;51:102280. PMC8921490, F11
Pathway figure: Theranostic F-SLOH mitigates Alzheimer's disease pathology involving TFEB and ameliorates cognitive functions in Alzheimer's disease models
